MNXR203347: reaction in the MetaNetX namespace

Reaction: L-lysyl-[protein] + (S)-lactate = N(6)-[(S)-lactoyl]-L-lysyl-[protein] + H2O
Not balanced or not checked.
Compounds:
- L-lysyl-[protein] (MNXM1091310; rheaG:9752)
- (S)-lactate (MNXM1371363; chebi:16651), C3H5O3, charge -1, SMILES C[C@H](O)C(=O)[O-]
- N(6)-[(S)-lactoyl]-L-lysyl-[protein] (MNXM1563459; rheaG:19466)
- H2O (WATER; mnx:WATER), H2O, charge 0, SMILES [H]O[H]

The same reaction in each source database:
- Rhea 81387: N(6)-[(S)-lactoyl]-L-lysyl-[protein] + H2O = (S)-lactate + L-lysyl-[protein]
